Kinase: DYRK1A (dual specificity tyrosine phosphorylation regulated kinase 1A)
Organism: Homo sapiens
Source: PhosphoSitePlus kinase-substrate dataset
Notation: residue and position, then seven residues on each side, with modifiable residues in lower case

Substrates (22):
- AMPH (amphiphysin): S295 PARPRsPsQTRKGPP (in vitro); T310 VPPLPKVtPtKELQQ (in vitro); S293 PAPARPRsPsQTRKG (in vivo and in vitro); T312 PLPKVtPtKELQQEN (in vitro)
- CCND1 (cyclin D1): T286 EEVDLACtPtDVRDV (in vivo and in vitro)
- CCNL2 (cyclin L2): S369 AKkAkADsPVNGLPK (in vitro); S330 LDGtsGFsPAPKLVE (in vitro); S338 PAPKLVEsPKEGKGs (in vitro)
- CDKL5 (cyclin dependent kinase like 5): S308 RLLDRsPsRSAKRkP (in vivo and in vitro)
- DNM1 (dynamin 1): S857 AsPSRPEsPRPPFDL (in vivo and in vitro)
- DYRK1A (dual specificity tyrosine phosphorylation regulated kinase 1A): S529 SNSGRARsDPtHQHR (in vivo)
- FOXO1 (forkhead box O1): S329 stIsGRLsPIMtEQD (in vivo); S329 stIsGRLsPIMtEQD (in vitro, rabbit kinase)
- GLI1 (GLI family zinc finger 1): S408 GPLPRAPsISTVEPk (in vitro)
- H3-3A (H3.3 histone A): T45 PHryrPGtVALrEIR in Histone (in vitro, rat kinase)
- LIN52 (lin-52 DREAM MuvB core complex component): S28 FEKLDRAsPDLWPEQ in LIN52 (in vivo and in vitro)
- MAPT (microtubule associated protein tau): S199 GDRsGyssPGsPGtP (in vivo and in vitro); S396 GAEIVyKsPVVsGDt (in vivo and in vitro); S404 PVVsGDtsPRHLsNV (in vivo and in vitro); S202 sGyssPGsPGtPGsR (in vivo); T217 sRtPsLPtPPtREPK (in vivo and in vitro); T212 tPGsRsRtPsLPtPP (in vivo and in vitro); T205 ssPGsPGtPGsRsRt (in vivo and in vitro); S422 GsIDMVDsPQLAtLA (in vivo and in vitro); S404 PVVsGDtsPRHLsNV (in vitro, mouse kinase); S202 sGyssPGsPGtPGsR (in vitro, mouse kinase); T231 KKVAVVRtPPKsPss (in vitro, rat kinase); S199 GDRsGyssPGsPGtP (in vitro, rat kinase); S396 GAEIVyKsPVVsGDt (in vitro, rat kinase); S404 PVVsGDtsPRHLsNV (in vitro, rat kinase); S202 sGyssPGsPGtPGsR (in vitro, rat kinase); T217 sRtPsLPtPPtREPK (in vitro, rat kinase); T181 ktPPAPktPPssGEP (in vitro, rat kinase); T212 tPGsRsRtPsLPtPP (in vitro, rat kinase); T205 ssPGsPGtPGsRsRt (in vitro, rat kinase); S422 GsIDMVDsPQLAtLA (in vitro, rat kinase)
- MEF2D (myocyte enhancer factor 2D): S251 NkVIPAksPPPPtHS (in vivo and in vitro)
- NFATC1 (nuclear factor of activated T cells 1): S261 ARssRPAsPCNKRKY (in vivo); S409 LsPTSYMsPTLPALD (in vivo); S403 WAkPKPLsPTSYMsP (in vivo); S278 NGRQPPYsPHHsPTP (in vivo)
- PLK2 (polo like kinase 2): S358 VPDFHLSsPAKNFFK (in vivo)
- POLR2A (RNA polymerase II subunit A): S1616 TPQSPSysPtsPsYS in RNA_pol_Rpb1_R (in vivo and in vitro); S1619 SPSysPtsPsYSPTS in RNA_pol_Rpb1_R (in vivo and in vitro)
- PSEN1 (presenilin 1): T354 HLGPHRstPEsRAAV in Presenilin (in vivo, mouse kinase)
- RCAN1 (regulator of calcineurin 1): S167 FLIsPPAsPPVGWKQ in Calcipressin (in vitro); T247 QtRRPEYtPIHLS__ (in vitro)
- SF3B1 (splicing factor 3b subunit 1): T273 AtPGRGDtPGHAtPG (in vitro); T434 PARkLtAtPtPLGGM in SF3b1 (in vivo and in vitro)
- SNCA (synuclein alpha): S87 ktVEGAGsIAAATGF in Synuclein (in vivo and in vitro)
- SPRY2 (sprouty RTK signaling antagonist 2): T75 KPAPRPStQHkHERL (in vivo and in vitro)
- TP53 (tumor protein p53): S15 PsVEPPLsQEtFsDL in P53_TAD (in vivo and in vitro)
- TRAF3 (TNF receptor associated factor 3): S75 CGHRFCEsCMAALLS (in vivo); T29 HTDRSAGtPVFVPEQ (in vivo and in vitro); S9 ESSKKMDsPGALQTN (in vivo)
